Pathway figure: Summary of yeast strain engineering underlying fermentative production of artemisinic acid and subsequent conversion to artemisinin
Paper: Approaches and Recent Developments for the Commercial Production of Semi-synthetic Artemisinin. Stephanie H. Kung, et al. Front Plant Sci. 2018;9:87. PMC5797932, FIGURE 1

Caption: Summary of yeast strain engineering underlying fermentative production of artemisinic acid and subsequent conversion to artemisinin. (A) Biosynthetic pathway engineered in yeast for production of amorphadiene, its oxidation to artemisinic acid, and subsequent chemical conversion to artemisinin. (B) A. annua enzymes expressed in yeast for oxidation of amorphadiene to artemisinic acid. MVA, mevalonate; FPP, farnesyl diphosphate; AaADH1, alcohol dehydrogenase; AaALDH1, aldehyde dehydrogenase.
